Organism: Homo sapiens
Specific function: Growth factor of the TGF-beta superfamily that plays essential roles in many developmental processes, including cartilage and bone formation or neurogenesis (PubMed:11580864, PubMed:29321139). Initiates the canonical BMP signaling cascade by associating with type I receptor BMPR1A and type II receptor BMPR2 (PubMed:11580864). In turn, BMPR1A propagates signal by phosphorylating SMAD1/5/8 that travel to the nucleus and act as activators and repressors of transcription of target genes (PubMed:29321139, PubMed:11580864). Can also signal through non-canonical pathway such as MAPK p38 signaling cascade to promote chondrogenic differentiation (PubMed:20402566).
Domains: TGF_beta (PF00019), TGFb_propeptide (PF00688)

Associated metabolites:
TGF-beta

Pathways:
Cytokine-cytokine receptor interaction (map04060); Hippo signaling pathway (map04390); TGF-beta signaling pathway (map04350)

Gene Ontology:
Biological process: positive regulation of cell proliferation; hindbrain development; negative regulation of cell proliferation; ossification; cartilage development; skeletal system development; positive regulation of transcription from RNA polymerase II promoter; positive regulation of epithelial cell proliferation; pharyngeal system development; cardiac muscle tissue development; negative regulation of epithelial to mesenchymal transition; negative regulation of insulin-like growth factor receptor signaling pathway; BMP signaling pathway; endocardial cushion formation; positive regulation of dendrite development; negative regulation of extrinsic apoptotic signaling pathway via death domain receptors; SMAD protein signal transduction; positive regulation of pathway-restricted SMAD protein phosphorylation; type B pancreatic cell development; allantois development; cardiac septum morphogenesis; chorio-allantoic fusion; heart trabecula morphogenesis; negative regulation of aldosterone biosynthetic process; negative regulation of cortisol biosynthetic process; negative regulation of mononuclear cell migration; negative regulation of steroid biosynthetic process; neural fold elevation formation; pericardium morphogenesis
Cellular component: extracellular space; vesicle
Molecular function: growth factor activity; cytokine activity; BMP receptor binding

References:
PMID 14574404, PMID 14702039, PMID 15489334, PMID 2263636, PMID 11580864, PMID 20402566, PMID 29321139

Protein: Bone morphogenetic protein 5 (gene BMP5, UniProt P22003, HMDBP14524); also called BMP-5